WWP1 in different types of human cancers
Portrait of WWP1: the current state in human cancer. Jiaming Lei, et al. Front Cell Dev Biol. 2024;12(NA). PMC11821962, F5

Roles of WWP1 in different types of human cancers. WWP1 functions as both a tumor suppressor (indicated in light blue for glioma and melanoma) and a tumor promoter (indicated in light yellow for other cancer types). (A) The Wnt/β-catenin pathway activates miR-30a-5p, which inhibits NF-κB by targeting WWP1, thereby promoting glioma. (B) BAP1 inhibits WWP1-mediated ubiquitination of KLF5 in melanoma. (C) In ICC, WWP1 ubiquitinates NDFIP1, promoting tumor proliferation, migration, and invasion. (D) WWP1 enhances the proliferation, migration, and invasion of HCC cells. (E) WWP1 accelerates PTC progression by ubiquitinating PTEN, thereby promoting the PI3K-AKT signaling pathway. (F) WWP1 inhibits cell cycle arrest by reducing p27 accumulation, facilitating AML progression. (G) TAZ/YAP counteract WWP1-mediated KLF5 ubiquitination, promoting BC cell proliferation. (H) WWP1 inhibits apoptosis and induces EMT, promoting OS growth. (I) WWP1 facilitates PCa proliferation by activating the TGF-β and PI3K-AKT signaling pathways. (J) WWP1 enhances GC cell survival through the PTEN/AKT signaling pathway. (K) WWP1 activates the STAT3 signaling pathway and promotes cell cycle progression in CSCC. (L) WWP1 supports CRC cell proliferation via the PTEN/AKT signaling pathway

Candidate Homo sapiens genes, from OCR of the figure and alias matching: WWP1, PTEN, TCF4, CTNNB1, CDK6, KLF5, BAP1, MTOR, NDFIP1, ATG7, MST1, SAV1, LATS2, LATS1, MMP21, STAT3, MMP9, MMP2, CDH1, KLF14, MYC, SMAD2, VEPH1
